# ADAM22-LGI1 complex

Organism: Homo sapiens
Source: CORUM
Cell line: HEK293T cells; in vitro
Purification: coimmunoprecipitation; pull down; x-ray crystallography
Reference: PMID 29670100

Epilepsy-related ligand-receptor complex, LGI1-ADAM22, regulates synaptic transmission and has emerged as a determinant of brain excitability, as their mutations and acquired LGI1 autoantibodies cause epileptic disorders in human. The crystal structure of human LGI1-ADAM22 complex, revealing a 2:2 heterotetrameric assembly, is reported. The hydrophobic pocket of the C-terminal epitempin-repeat (EPTP) domain of LGI1 binds to the metalloprotease-like domain of ADAM22. The N-terminal leucine-rich repeat and EPTP domains of LGI1 mediate the intermolecular LGI1-LGI1 interaction. The LGI1-ADAM22ligand–receptor interaction plays an essential role in AMPA type glutamate receptor-mediated synaptic transmission via PSD-95.

Subunits (2):
- ADAM22 (ADAM metallopeptidase domain 22): Disintegrin and metalloproteinase domain-containing protein 22; 2 copies
- LGI1 (leucine rich glioma inactivated 1): Leucine-rich glioma-inactivated protein 1; 2 copies

Functions: synaptic transmission, glutamatergic
Disease: Mutations of LGI1 cause autosomal dominant lateral temporal lobe epilepsy (ADLTE; also known as autosomal dominant partial epilepsy with auditory features (ADPEAF)).
